EC 3.2.1.185: non-reducing end beta-L-arabinofuranosidase (BRENDA)
Reaction: beta-L-arabinofuranosyl-(1->2)-beta-L-arabinofuranose + H2O = 2 beta-L-arabinofuranose
Class: Hydrolases > Glycosylases > Glycosidases, i.e. enzymes that hydrolyse O- and S-glycosyl compounds
Synonyms: beta-L-arabinofuranosidase, HypBA1

Fujita, K.; Takashi, Y.; Obuchi, E.; Kitahara, K.; Suganuma, T. Characterization of a novel ?-L-Arabinofuranosidase in Bifidobacterium longum: functional elucidation of A DUF1680 family member (2011), J. Biol. Chem., 286, 38079-38085.
Organisms: Bifidobacterium longum
Protein: hypBA1 (E8MGH8)
Substrates and products: beta-L-arabinofuranosyl-(1->2)-beta-L-arabinofuranose + H2O -> 2 beta-L-arabinofuranose (product: enzyme liberates L-arabinose from the L-arabinofuranose (Ara)-beta1,2-Ara disaccharide); beta-L-arabinofuranosyl-(1->2)-beta-L-arabinofuranosyl-L-hydroxyproline + H2O -> 2 beta-L-arabinofuranose + L-hydroxyproline; beta-L-arabinofuranosyl-L-hydroxyproline + H2O -> beta-L-arabinofuranose + L-hydroxyproline; in addition, enzyme transglycosylates 1-alkanols with retention of the anomeric configuration; no substrates: 4-nitrophenyl-alpha-L-arabinopyranoside, 4-nitrophenyl-alpha-L-arabinofuranoside, 4-nitrophenyl-beta-L-arabinopyranoside, or (beta-L-arabinofuranosyl)4-L-hydroxyproline
KM: 0.31 mM for beta-L-arabinofuranosyl-(1->2)-beta-L-arabinofuranosyl-L-hydroxyproline (wild-type, pH 4.5, 37°C); 0.43 mM for beta-L-arabinofuranosyl-L-hydroxyproline (wild-type, pH 4.5, 37°C); 0.85 mM for beta-L-arabinofuranosyl-(1->2)-beta-L-arabinofuranose (wild-type, pH 4.5, 37°C)
kcat: 0.013 s-1 for beta-L-arabinofuranosyl-L-hydroxyproline (wild-type, pH 4.5, 37°C); 2 s-1 for beta-L-arabinofuranosyl-(1->2)-beta-L-arabinofuranose (wild-type, pH 4.5, 37°C); 6.3 s-1 for beta-L-arabinofuranosyl-(1->2)-beta-L-arabinofuranosyl-L-hydroxyproline (wild-type, pH 4.5, 37°C)
kcat/KM: 0.03 mM-1 s-1 for beta-L-arabinofuranosyl-L-hydroxyproline (wild-type, pH 4.5, 37°C); 2.3 mM-1 s-1 for beta-L-arabinofuranosyl-(1->2)-beta-L-arabinofuranose (wild-type, pH 4.5, 37°C); 20 mM-1 s-1 for beta-L-arabinofuranosyl-(1->2)-beta-L-arabinofuranosyl-L-hydroxyproline (wild-type, pH 4.5, 37°C)
Specific activity: 0.00003 µmol/min/mg (mutant E366A, pH 4.5, 37°C); 0.032 µmol/min/mg (mutant E322A, pH 4.5, 37°C); 0.34 µmol/min/mg (mutant E338A, pH 4.5, 37°C); 2.1 µmol/min/mg (wild-type, pH 4.5, 37°C)
Variants: E322A (1.5% of wild-type activity); E338A (16% of wild-type activity); E366A (0.0013% of wild-type activity)
Subunits: x * 74000, SDS-PAGE, x * 74319, calculated
Molecular weight: 74000 Da (x * 74000, SDS-PAGE, x * 74319, calculated); 74319 Da (x * 74000, SDS-PAGE, x * 74319, calculated)
pH optimum: 4.5
Temperature optimum: 35-40 °C
Names used: beta-L-arabinofuranosidase; HypBA1

Nakamura, M.; Yasukawa, Y.; Furusawa, A.; Fuchiwaki, T.; Honda, T.; Okamura, Y.; Fujita, K.; Iwai, H. Functional characterization of unique enzymes in Xanthomonas euvesicatoria related to degradation of arabinofurano-oligosaccharides on hydroxyproline-rich glycoproteins (2018), PLoS ONE, 13, e0201982 .
Organisms: Xanthomonas euvesicatoria, Xanthomonas euvesicatoria 85-10, Xanthomonas euvesicatoria UPB139
Protein: Q3BS08 [Xanthomonas euvesicatoria, Xanthomonas euvesicatoria 85-10, Xanthomonas euvesicatoria UPB139]
Natural substrates and products: beta-L-arabinofuranosyl-(1->2)-beta-L-arabinofuranose + H2O -> 2 beta-L-arabinofuranose [Xanthomonas euvesicatoria, Xanthomonas euvesicatoria 85-10, Xanthomonas euvesicatoria UPB139]; beta-L-arabinofuranosyl-L-hydroxyproline + H2O -> beta-L-arabinofuranose + L-hydroxyproline [Xanthomonas euvesicatoria, Xanthomonas euvesicatoria 85-10, Xanthomonas euvesicatoria UPB139]
Substrates and products: substrate specificity, overview. Enzyme XeHypBA1 prefers Ara-Hyp as a substrate and liberates L-arabinose and is only slightly active on beta-Ara2, but does not use Ara4-Hyp and Ara3-Hyp at all. Ara2-Hyp is completely degraded in its dansylated form, but only partially when unmodified [Xanthomonas euvesicatoria, Xanthomonas euvesicatoria 85-10, Xanthomonas euvesicatoria UPB139]
Function: evolution (the enzyme belongs to the glycosyl hydrolase family 127, GH127) [Xanthomonas euvesicatoria]; malfunction (single deletion mutants of genes XCV2724, XCV2728, and XCV2729 and the triple deletion mutant remain pathogenic, and mutations of the operon or the single genes have no effect on nonhost resistance, either, indicating that these three enzymes are not involved in either pathogenicity or nonhost resistance reactions) [Xanthomonas euvesicatoria]; physiological function (enzymes XCV2724, XCV2728, and XCV2729 in Xanthomonas euvesicatoria degrade the arabinofuranooligosaccharides present on hydroxyproline (Hyp)-rich glycoproteins (HRGPs) such as extensin and solanaceous lectins in plant cell walls. These enzymes work coordinately to degrade the oligosaccharides. The main oligosaccharide structure of Ara4-Hyp on the HRGPs is degraded to Ara3-Hyp, then to Ara-Hyp, and finally to Ara monosaccharides by the action of these three enzymes. Structure of arabino-oligosaccharides on extensin and solanaceous lectins in plant cell walls, overview. HRGPs containing oligosaccharide substrates have been reported to contribute to plant defense. The enzyme is not involved in either pathogenicity or nonhost resistance reactions) [Xanthomonas euvesicatoria]
Expression: up-regulated (the operon is upregulated by transcription factor HrpX) [Xanthomonas euvesicatoria]
Localisation: the enzyme contains a 43 amino-acid signal peptide [Xanthomonas euvesicatoria]
Variants: construction of a single-gene deletion mutant, DELTAxehypBA1 and a triple-gene deletion mutant DELTAxehypBA1-BA2-AA. The mutants remain pathogenic, and mutations of the operon or the single genes XCV2724, XCV2728, and XCV2729 have no effect on nonhost resistance, either, indicating that these three enzymes are not involved in either pathogenicity or nonhost resistance reactions [Xanthomonas euvesicatoria]
pH optimum: 4.5 (assay at) [Xanthomonas euvesicatoria]
Temperature optimum: 30 °C (assay at) [Xanthomonas euvesicatoria]
Cloning: gene XCV2724, belongs to operon xehypBA2-AA containing genes XCV2724, XCV2728, and XCV2729, DNA and amino acid sequence determination and analysis, and genetic structure, recombinant expression of wild-type and mutant enzymes without the signal peptide in Escherichia coli strain BL21(DE3), recombinant expression of the operon in transgenic Solanum lycopersicum strain Micro-Tom [Xanthomonas euvesicatoria]
Names used: GH 127 beta-L-arabinofuranosidase [Xanthomonas euvesicatoria]; GH127 beta-L-arabinofuranosidase [Xanthomonas euvesicatoria]; xcv2724 [Xanthomonas euvesicatoria]; XeHypBA1 [Xanthomonas euvesicatoria]